Caption: A proposed mechanism via which 13-EBR exhibits anticancer effects in triple-negative breast cancer (TNBC) and RT-R TNBC. Treatment with 13-EBR exhibits anticancer effects through the suppression of cell proliferation and colony-forming ability and by inducing apoptosis through the mitochondria-mediated signaling pathway in RT-R MDA-MB-231 cells, as well as MDA-MB-231 cells.
Paper: 13-Ethylberberine Induces Apoptosis through the Mitochondria-Related Apoptotic Pathway in Radiotherapy-Resistant Breast Cancer Cells. Hana Jin, et al. Molecules. 2019 Jul;24(13):2448. PMC6651458, F5
Pathway figure: A proposed mechanism via which 13-EBR exhibits anticancer effects in triple-negative breast cancer (TNBC) and RT-R TNBC
